MS4A14 (Homo sapiens): relations recorded in Comparative Toxicogenomics Database
Pathway Commons computed the links between genes from records about chemicals. Many just mean that two genes share a chemical or a treatment in the cited papers.

MS4A14 is affected by CGP 52608 [PMID 28238834]; FR900359 [PMID 37730182]; aflatoxin B1 [PMID 27153756]; amiodarone [PMID 19774075]; benzo[a]pyrene [PMID 27901495]; valproic acid [PMID 29154799].
MS4A14 is in a complex with RORA.